# src-1

Organism: Caenorhabditis elegans
Source: iPTMnet
Note: the organism is that of the substrates

Substrates (phosphorylation sites) (1):
- src-1 (Tyrosine protein-kinase src-1): Y416 (UniProt); PMID 19210548
